Reaction: 7,9,12-Octaketide intermediate 2 <=> 7,9,12-Octaketide intermediate 3 + 2 H2O
KEGG reaction R09265

Equation
7,9,12-Octaketide intermediate 2 <=> 7,9,12-Octaketide intermediate 3 + 2 H2O

Compounds
  H2O (C00001, H2O)
  7,9,12-Octaketide intermediate 2 (C18328, C16H19O8SR)
  7,9,12-Octaketide intermediate 3 (C18329, C16H15O6SR)

Substrate-product pairs
  7,9,12-Octaketide intermediate 2 / 7,9,12-Octaketide intermediate 3 (RC02546)

Pathways
  Biosynthesis of type II polyketide backbone (map01056)
  Metabolic pathways (map01100)
  Biosynthesis of secondary metabolites (map01110)

Modules
  Type II polyketide backbone biosynthesis, acyl-CoA + malonyl-CoA => polyketide (M00778)

Enzymes
  (EC 4.2.1.-)

Orthologs
  aromatase (actVII, K05554)
